Pathway figure: Autophagy and apoptosis- what’s the connection?
Paper: Autophagy and apoptosis- what’s the connection?. Jacob M. Gump, et al. Trends Cell Biol. ;21(7):387-392. PMC3539742, Figure 2
Candidate Homo sapiens genes, from OCR of the figure and alias matching: BID, FAS, CASP3, CASP8, FADD, DAP, JUN

Caption: Key proteins involved in the intrinsic and extrinsic apoptotic pathways are depicted focusing on the components with known links to autophagy mentioned in the text. The extrinsic pathway results from the binding of extracellular death ligands which transduce a signal resulting in the formation of the death inducing signaling complex and activation of caspase-8. This activation is potentiated by p62-mediated aggregation leading to efficient activation of caspase-8. Caspase-8 then activates mitochondrial outer membrane permeabilization through the formation of Bax/Bad/Bak pores leading to cytoplasmic Cytochrome-C, that activates the apoptosome and effector caspases (Caspase-3), and the release of SMAC (Diablo), a protein that disables Inhibitor of Apoptosis Proteins (IAPs). Activated effector (executioner) caspases then cleave multiple targets resulting in cell death.
